arsenite methylation (bacterial)

Organism: Arabidopsis thaliana
Source: AraCyc PMN 17

Identifier: PWY-8266
Pathway class: Arsenic Compound Detoxification
References: PMID 15276412, 518594, 12505313, 32435915, 7841340, 15526190, 25325836

Summary:
General Background While the jury is still out about whether Napoleon Bonaparte died of arsenic poisoning or cancer [PMID 367316, 6750413], it is agreed by all that arsenic is a potent toxicant. Indeed, the results of exposure to high arsenic concentration in drinking water in West Bengal, India, and Bangladesh are considered by some to be the worst public health disaster in recent history [PMID 15276412]. The form of arsenic influences the type and severity of toxicity. Arsenate (AsV) is a structural analog of phosphate, and inhibits phosphorylation processes. For example, ADP-arsenate spontaneously hydrolyzes, resulting in uncoupling of oxidative phosphorylation [PMID 518594], while arsenite (AsIII) has a very high affinity for thiol groups, and thus binds to and inhibits many key enzymes that have thiol groups in their active sites. In addition, inorganic arsenic is a potent carcinogen [PMID 12505313]. Arsenic exists in two oxidation states, AsIII and AsV. In aerobic environments most of the inorganic arsenic is found as AsV, and in neutral pH the common species is arsenate. Most (but not all) of the inorganic AsIII in neutral pH exists as the non-charged species arsenous acid. Both AsV and AsIII compounds can enter the cell. Arsenate is chemically similar to phosphate, and enters the cell via the phosphate transport systems, such as the Escherichia coli PitA and phosphate ABC transporter systems. Arsenious acid is a polyol similar to glycerol, and can enter cells via bidirectional channels that allow water and small uncharged molecules like glycerol to pass through (such as GlpF of Escherichia coli and aquaglyceroporins). The absorption rate of arsenate is much lower than that of arsenous acid, and the role of phosphate transporters in the uptake of arsenic appears to be limited. For example, bacterial periplasmic phosphate-binding proteins discriminate phosphate over arsenous acid more than 500- to 850-fold (up to 4500-fold in the extremely arsenic-resistance species Halomonas sp. GFAJ-1) [PMID 32435915]. Both prokaryotes and eukaryotes reduce intracellular arsenate to arsenite. However, prokaryotes and single-cell eukaryotes can pump arsenite out of the cell by using a dedicated pump (such as the Acr3 or ArsB), multicellular organisms require other means of getting rid of the metal. Certain mammals, including humans, methylate arsenite to several methylated forms that are oxidized to non-toxic methylated As(V) forms and excreted from the organism in the urine. About This Pathway Inorganic arsenic enters the cell in the form of arsenate and arsenous acid. Since there are no known export systems for arsenate, cells reduce it to arsenous acid, which is either exported from the cell or methylated. The reduction of arsenate to arsenous acid is described in several other pathways, classified under Arsenate Detoxification. Methylation of arsenic compounds has been documented in many organisms, including bacteria, fungi, green plants, and higher organisms (for a detailed list of organisms and the corresponding arsenic species, see ). The process is so common that in certain environments methylated arsenic species become the dominant form of arsenic. The pathway shown here is limited to the methylation of inorganic arsenic. The key enzyme in the methylation pathway is EC 2.1.1.137. The enzyme was initially identified in mammals [PMID 11790780, 15808521]. Glutathione, the major thiol in most organisms, is present at millimolar concentrations and reacts readily with ASIII compounds to form glutathione complexes inside cells [PMID 7841340]. In organisms that do not produce glutathione ASIII compound believe to form complexes with other thiol compounds such as coenzyme M. The arsenic-thiol complex is believed to be the substrate for the methyltransferase, which binds AsIII in a series of three thiol transfer reactions [PMID 15526190]. Once bound to the enzyme, AsIII undergoes one to three methylation events. Most of the substrate remains bound to the enzyme after the first methylation, with only a small fraction being released as methylarsonous acid, and is released after the second methylation as dimethylarsinous acid. An even smaller fraction proceeds to a third methylation event and is released as trimethylarsane, which is a volatile compound. During the reaction the arsenic atom changes valencies between (III) and (V) several times, being oxidized during methylation and reduced back to (III) valency with electrons derived from thioredoxin. In the presence of oxygen the released products methylarsonous acid and dimethylarsinous acid can be oxidized nonenzymatically to methylarsonate and cacodylate, respectively [PMID 25325836]. Otherwise, these compounds can react again with glutathione, forming monomethylarsino-diglutathione and dimethylarsino-glutathione, which can serve as an alternative substrates for the methyltransferase. The methylation process forms three products - methylarsonous acid, dimethylarsinous acid, and trimethylarsane. The latter is a volatile compound, and as such as less toxic. However, both the monomethylated and dimethylate forms of AsIII are highly toxic. When exposed to oxygen, they are oxidized to the much less toxic pentavalent forms. However, the mechanisms for exporting the compounds out of the cell have not been studied yet, with the exception of ArsP, which can export methylarsonous acid. However, it appears that ArsP is used by bacteria to detoxify the compounds generated by other organisms and is thus not included in this pathway.

Reaction steps:
1. arsenous acid + 3 glutathione => arsenic triglutathione + 3 H2O (RXN-21019; spontaneous)
2. arsenic triglutathione + Arsenite-methyltransferases => Arsenite-Arsenite-Methyltranferase + 3 glutathione (RXN-22332)
   no enzyme is linked to this step in the database
3. S-adenosyl-L-methionine + Arsenite-Arsenite-Methyltranferase + a reduced thioredoxin => S-adenosyl-L-homocysteine + Methylarsenite-Arsenite-Methyltranferase + an oxidized thioredoxin + H+ (RXN-22333)
   no enzyme is linked to this step in the database
4. S-adenosyl-L-methionine + Methylarsenite-Arsenite-Methyltranferase + a reduced thioredoxin => S-adenosyl-L-homocysteine + Dimethylarsenite-Arsenite-Methyltranferase + an oxidized thioredoxin + H+ (RXN-22334)
   no enzyme is linked to this step in the database
5. Dimethylarsenite-Arsenite-Methyltranferase + H2O => dimethylarsinous acid + Arsenite-methyltransferases (RXN-22335)
   no enzyme is linked to this step in the database
6. S-adenosyl-L-methionine + Dimethylarsenite-Arsenite-Methyltranferase + a reduced thioredoxin => S-adenosyl-L-homocysteine + trimethylarsane + Arsenite-methyltransferases + an oxidized thioredoxin + H+ (RXN-22336)
   no enzyme is linked to this step in the database
   follows step 4
7. Methylarsenite-Arsenite-Methyltranferase + 2 H2O => methylarsonous acid + Arsenite-methyltransferases (RXN-22329)
   no enzyme is linked to this step in the database
   follows step 3
